(-)-antrocin, (+)-isoantrocin, (R)-trans-γ-monocyclofarnesol biosynthetic gene cluster from  Taiwanofungus camphoratus S27 (MIBiG BGC0002905)

Organism:  Taiwanofungus camphoratus S27 (NCBI taxon 2696576)
Biosynthetic class: terpene, Sesquiterpene (precursor FPP; synthases AncA, AncC)
Locus: GCA_000766995.1, positions 178814-195619. Evidence linking the locus to the compound: Heterologous expression [doi:10.1002/anie.202215566]; Enzymatic assays [doi:10.1002/anie.202215566]
Annotation: completeness complete, quality high, entry retired (Invalid locus information GCA_000766995.1).

Compounds
- (-)-antrocin: C15H22O2, 234.1620 Da; class Sesquiterpenoid; moieties lactone; SMILES CC1(CCCC23C1CCC(=C)C2COC3=O)C; bioactivity: antiproliferative at 0.6 micromolar, antiproliferative at 0.75 micromolar, antiproliferative at 0.83 micromolar; structure evidence: X-ray crystallography [doi:10.3390/molecules25040831, doi:10.1016/0031-9422(95)00025-3, doi:10.1002/anie.202215566]; database ids npatlas:NPA009864, pubchem:53474706
- (+)-isoantrocin: C15H22O2, 234.1620 Da; class Sesquiterpenoid; moieties lactone; SMILES O=C1[C@H]([C@]2(CO1)[C@](CC3)([H])C(C)(C)CCC2)C3=C; structure evidence: NMR [doi:10.1002/anie.202215566]
- (R)-trans-γ-monocyclofarnesol: C15H26O, 222.1984 Da; class Sesquiterpenoid; moieties lactone; SMILES CC([C@H]1CC/C(C)=C/CO)(C)CCCC1=C; structure evidence: NMR [doi:10.1002/anie.202215566]

Annotated genes
- AncA (ACg006372): haloacid dehalogenase-like terpene cyclase
- AncB (ACg006374): cytochrome P450
- AncC (ACg006375): haloacid dehalogenase-like terpene cyclase
- AncD (ACg006376): cytochrome P450
- AncE (ACg006378): short chain dehydrogenase

References: doi:10.1002/anie.202215566, doi:10.3390/molecules25040831, doi:10.1016/0031-9422(95)00025-3, doi:10.1021/tx100318m, doi:10.1093/carcin/bgt255